FASN
Type: protein
Organism: Homo sapiens
Identifier: P49327
Protein name: Fatty acid synthase

Targets:
1. FASN stabilizes CTNNB1 (indirect). PMID 18838960
2. FASN up-regulates Fatty_Acid_Biosynthesis (phenotype) (indirect). PMID 9356448
3. FASN up-regulates Lipogenesis (phenotype) (indirect). PMID 20373869
4. FASN up-regulates the activity of WNT1 (indirect). PMID 18838960
5. FASN up-regulates the quantity of NADP(3-) (small molecule) by chemical modification. PMID 15507492
6. FASN up-regulates the quantity of coenzyme A(4-) (small molecule) by chemical modification. PMID 15507492
7. FASN up-regulates the quantity of hexadecanoic acid (small molecule) by chemical modification. PMID 12689621
8. FASN up-regulates the quantity of long-chain fatty acid anion (small molecule) by chemical modification. PMID 15507492
9. FASN down-regulates the quantity of NADPH(4-) (small molecule) by chemical modification. PMID 15507492
10. FASN down-regulates the quantity of acetyl-CoA (small molecule) by chemical modification. PMID 15507492
11. FASN down-regulates the quantity of malonyl-CoA (small molecule) by chemical modification. PMID 15507492